Category: Cytosol;Nucleoli;Plasma membrane
Organism: Homo sapiens
Source: HPA subcellular, additional location

Members (2):
1. ERF, NFX1